Ortholog: small nucleolar RNA SNR79
KEGG ortholog K14905
Symbol: SNR79

Functional classification:
KEGG Orthology (KO) > Brite Hierarchies > Protein families: genetic information processing > Ribosome biogenesis
KEGG Orthology (KO) > Brite Hierarchies > RNA family > Non-coding RNAs
Ribosome biogenesis > Related small nucleolar RNAs > Box C/D snoRNAs > SnoRNAs act as guides for 2'-O-ribose methylation
Non-coding RNAs > Small non-coding RNA > Small nucleolar RNA

Genes in model organisms:
Saccharomyces cerevisiae (budding yeast): SNR79

References:
Lowe TM and Eddy SR. A computational screen for methylation guide snoRNAs in yeast. Science 283:1168-71 (1999) PMID:10024243
Qu LH et al. Seven novel methylation guide small nucleolar RNAs are processed from a common polycistronic transcript by Rat1p and RNase III in yeast. Mol Cell Biol 19:1144-58 (1999) PMID:9891049
